# C2c-C2y:X+*-*+O7x:C2b+C2c-C2x+C2c; O6a-O7x:*-C2y:C6a-C7x
KEGG reaction class RC01687 (atom-type changes at the reaction centre, the different atoms and the matched atoms)

Substrate-product pairs:
- 2,3,5-Trichloro-cis,cis-muconate / 2,5-Dichloro-carboxymethylenebut-2-en-4-olide
- 3,5-Dichloro-2-methylmuconate / 2-Chloro-5-methyl-cis-dienelactone

Reactions:
- 2,3,5-Trichloro-cis,cis-muconate <=> 2,5-Dichloro-carboxymethylenebut-2-en-4-olide + Hydrochloric acid (R06834)
- 3,5-Dichloro-2-methylmuconate <=> 2-Chloro-5-methyl-cis-dienelactone + Hydrochloric acid (R09221)

Pathways:
- Chlorocyclohexane and chlorobenzene degradation (rn00361)
- Toluene degradation (rn00623)
- Metabolic pathways (rn01100)
- Microbial metabolism in diverse environments (rn01120)

Orthologs:
- chloromuconate cycloisomerase [EC:5.5.1.7] (K01860)
